MRTO4: innate immunity interactions
Curated in InnateDB. Organism: Homo sapiens.

BMI1 interacts with MRTO4 (physical association). coimmunoprecipitation, epithelial cell, prostate gland, PMID 24457600; affinity chromatography technology, PMID 24457600
RNF2 interacts with MRTO4 (physical association). anti bait coimmunoprecipitation, epithelial cell, prostate gland, PMID 24457600; affinity chromatography technology, PMID 24457600
ZFP41 interacts with MRTO4 (physical association). anti tag coimmunoprecipitation, epithelial cell, embryonic kidney cell line, PMID 26186194